Organism: Salinispora arenicola (strain CNS-205)

Sub-pathway: AMP from ADP
Step 1 of 1: Adenylate kinase, gene adk (Sare_4294), UniProt A8M508, EC 2.7.4.3
  AMP + ATP = 2 ADP [RHEA:12973]
  Location: Cytoplasm
  Evidence for the pathway: by sequence model

Sub-pathway: AMP from adenine
Step 1 of 1: Adenine phosphoribosyltransferase, gene apt (Sare_1804), UniProt A8LXX3, EC 2.4.2.7
  AMP + diphosphate = 5-phospho-alpha-D-ribose 1-diphosphate + adenine [RHEA:16609]
  Location: Cytoplasm
  Evidence for the pathway: by sequence model

Pathway: AMP biosynthesis via salvage pathway (purine metabolism) in Salinispora arenicola (strain CNS-205).
